Equation: pyrrole-2-carboxylate + H(+) = 1H-pyrrole + CO2
Left side:
- pyrrole-2-carboxylate: CHEBI:27660; formula C5H4NO2, charge -1; SMILES O=C([O-])c1ccc[nH]1
- H(+) [hydron]: CHEBI:15378; formula H, charge 1; SMILES [H+]
Right side:
- 1H-pyrrole: CHEBI:19203; formula C4H5N, charge 0; SMILES c1cc[nH]c1
- CO2 [carbon dioxide]: CHEBI:16526; formula CO2, charge 0; SMILES O=C=O
Reaction SMILES (left to right): O=C([O-])C1=CC=CN1.[H+]>>C1=CNC=C1.O=C=O
Status: approved, chemically balanced.

Enzymes curated in Swiss-Prot (1 proteins, 1 organisms):
- Pseudomonas aeruginosa (strain ATCC 15692 / DSM 22644 / CIP 104116 / JCM 14847 / LMG 12228 / 1C / PRS 101 / PAO1): hudA (Q9I6N5; experimental; PMID:33763291)

Literature: PMID:9826198, PMID:9654100

Enzyme classification: EC 4.1.1.93, pyrrole-2-carboxylate decarboxylase
Cross-references: MetaCyc RXN-12388; KEGG R09794
Rhea entry RHEA:31375.
